# SLIT1
Organism: Homo sapiens
Protein name: Slit homolog 1 protein

Receptors in cell-cell communication lists:
ROBO1 (Roundabout homolog 1): listed by Baccin 2019 (via LIANA), CellChatDB v2, CellPhoneDB v5, CellTalkDB, Cellinker (via LIANA), ConnectomeDB2025, EMBRACE (via LIANA), HPMR (via LIANA), ICELLNET (via LIANA), ICELLNET v2, LIANA consensus, LRdb, NicheNet v1, NicheNet v2, OmniPath ligrecextra, Ramilowski 2015, connectomeDB2020, iTALK; SLIT signalling; secreted signaling; Signaling by SLIT and NTRK-like protein; ligand-receptor; secreted ligand; inferred from the human pair; literature supported; stimulation; PMID 10102268, 21600986, 15207848, 17392456, 10433822, 24560577, 14761655, 16713569
GPC1 (Glypican-1): listed by Baccin 2019 (via LIANA), CellTalkDB, Cellinker (via LIANA), ConnectomeDB2025, EMBRACE (via LIANA), LIANA consensus, LRdb, NicheNet v1, NicheNet v2, OmniPath ligrecextra, Ramilowski 2015, connectomeDB2020, iTALK; secreted ligand; literature supported; stimulation; PMID 10364234, 16713569
SDC1 (Syndecan-1): listed by Baccin 2019 (via LIANA), Cellinker (via LIANA), EMBRACE (via LIANA), HPMR (via LIANA), LIANA consensus, LRdb, NicheNet v1, NicheNet v2, OmniPath ligrecextra, Ramilowski 2015, connectomeDB2020, iTALK; secreted ligand; literature supported; stimulation; PMID 10433822, 14761655
ROBO2 (Roundabout homolog 2): listed by Cellinker (via LIANA), ConnectomeDB2025, ICELLNET (via LIANA), ICELLNET v2, LIANA consensus, NicheNet v2, connectomeDB2020; secreted ligand; inferred from the human pair; PMID 21600986, 30547091
FLRT3 (Leucine-rich repeat transmembrane protein FLRT3): listed by CellTalkDB, LIANA consensus, NicheNet v2; PMID 24560577
DCC (Netrin receptor DCC): listed by NicheNet v1; predicted
MTNR1A (Melatonin receptor type 1A): listed by NicheNet v1; predicted
PLXNA1 (Plexin-A1): listed by ConnectomeDB2025; inferred from the human pair; PMID 25485759